Pathway figure: Regulation of cellular stress-induced cell death pathways by IAPs
Paper: The Inhibitor of Apoptosis (IAPs) in Adaptive Response to Cellular Stress. Arthur Marivin, et al. Cells. 2012 Dec;1(4):711-737. PMC3901146, F1
Possible Homo sapiens genes, matched automatically to the figure's text: SMS, XIAP, FADD, CASP9, NAIP, CASP3

Caption: Regulation of cellular stress-induced cell death pathways by IAPs. Cellular stress likely activates the intrinsic pathway of cell death involving the release from the mitochondria, of pro-apoptotic factors including cytochrome c and Smac. Once in the cytoplasm, cytochrome c induces an ATP-dependent conformational change and oligomerization of APAF-1 (apoptotic peptidase activating factor-1) in the Apoptosome. APAF-1 then recruits and promotes the activation, through homodimerization, of the initiator caspase-9. Active caspase-9 is then stabilized by auto-processing and detached from apoptosome. DNA damage can also induce a depletion of cIAP1 and XIAP, allowing the formation of a RIP-1 containing platform named Ripoptosome. Ripoptosome can trigger either caspase-8 or -10 activation and apoptosis, or caspase-independent cell death referred to as Necroptosis. Initiator caspases-9, -8 or -10 induce the activating proteolytic processing of effector caspase-3 and/or -7 responsible for apoptotic cell death. IAPs can inhibit apoptotic pathways at several levels: 1) cIAPs and XIAP are potent inhibitors of Ripoptosome assembly; 2) XIAP can directly inhibit the activity of processed forms of caspase-9, -3 or -7; cIAPs;3) XIAP can induce the K48 ubiquitination and proteasome-mediated degradation of processed forms of caspase-9, -3 or -7; 4) NAIP is able to block the proteolytic processing of caspase-9 at the Apoptosome level; 5) cIAPs, ML-IAP and Apollon can bind to Smac, preventing it from neutralizing XIAP. SMs: Smac mimetics; UPS: ubiquitin-proteasome system.
